Mir126a (MGI:MGI:2676811)
Organism: Mus musculus
Type: Gene Ontology causal activity model

Annotated activities:
- Mir126a acts causally upstream of or within hematopoietic stem cell differentiation (occurs in bone marrow) [PMID 20660734]
- Mir126a acts causally upstream of or within response to oxygen levels [PMID 19188439]
- Mir126a acts causally upstream of or within response to bacterium [PMID 24205035]
- Mir126a acts causally upstream of or within long-term synaptic potentiation [PMID 25858512]
- Mir126a acts causally upstream of or within cellular response to estrogen stimulus [PMID 18791161]
Other statements:
- Mir126a (located in synapse) [PMID 22897173]